Hydrogen Peroxide (part 1 of 11)
Rattus norvegicus, Comparative Toxicogenomics Database, MeSH D006861

Hydrogen Peroxide results in decreased expression of protein:
- Abra, Acat2, Aco2, Actb, Actc1, Actg2, Actr3, Anxa1, Anxa2, Anxa3, Anxa4, Anxa5, Atic, Atp5f1a, Atp5f1b, Calr, Calu, Camk1, Ca3, Cct2, Cct4, Cct5, Cfl1, Cmss1, Cnn3, Cops4, Cpox, Ctsb, Cwc15, Dld, Dnaja1, Dstn, Eef1g, Eef2, Eno1, Erp29, Esd, Ezr, Fkbp4, Fscn1, Gdi1, Glrx3, Gnb1, Gnb2, Got1, Gucy2f, Hmbs, Hnrnpa2b1, Hnrnph1, Hnrnpk, Hsp90aa1, Hsp90b1, Hspa5, Hspa8, Hspb1, Hspd1, Ica1l, Idh1, Idh2, Ido1, Krt10, Lap3, Ldhb, Lmna, Lrpap1, Mfn1, Mrps7, Mus81, Myl12a, Myl12b, Nme1, Nme2, Nrxn1, Optn, Pde4d, Pdia3, Pdia6, Pgam1, Pgk1, Pgls, Phb1, Phgdh, Pitpna, Pkm, Prdx2, Prdx6, Prph, Psmc2, Psmc5, Rack1, Ran, Renbp, Rps12, Septin11, Septin2, Serpinh1, Slc25a11, Slmap, Sncb, Sod1, Sord, Stam2, Stip1, Supv3l1, Tcp1, Tpm2, Tpm3, Tpt1, Tubb5, Vcp, Vps33a, Wdr1, Yars1 (PMID 23178681)
- Esrra, Foxo3, Nqo1, Sirt3 (PMID 30104959)
- Ppargc1a, Sirt4, Slc25a22, Tfam (PMID 24349266)
- Cflar, Fas, Nol3 (PMID 16157298)
- Bcl2, Bcl2l1 (PMID 14505808)
- Casp3, Xiap (PMID 19345205)
- Gpx1, Txnrd1 (PMID 28544404)
- Gucy1a1, Gucy1b1 (PMID 17339839)
- Hmox1, Nfe2l2 (PMID 26286524)
- Pdx1, Slc2a1 (PMID 35196519)
- Alb (PMID 29463041)
- Atp2a2 (PMID 15670758)
- Cat (PMID 23352507)
- Ctnnb1 (PMID 16204253)
- Edn1 (PMID 9357851)
- Epo (PMID 9927288)
- Gata5 (PMID 25726415)
- Gclc (PMID 36305173)
- Keap1 (PMID 32275923)
- Mfn2 (PMID 36639873)
- Pparg (PMID 17302992)
- Ppp5c (PMID 19038359)
- S100g (PMID 20041988)
- Sirt1 (PMID 23891692)
- Sirt6 (PMID 30660577)
- Sqstm1 (PMID 32954801)

Hydrogen Peroxide results in increased expression of protein:
- Eci2, Fgg, Lgals1, Psmb1, Psmc4 (PMID 23178681)
- Bcl2, Map3k5, Xiap (PMID 16157298)
- Casp3, Mapk1, Mapk3 (PMID 15228596)
- Cat, Pink1, Sod2 (PMID 21159781)
- Cyba, Cybb, Ncf1 (PMID 23270704)
- Gli1, Shh, Smo (PMID 31326407)
- Acta2, Tgfb1 (PMID 16284289)
- Bax, Tp53 (PMID 12414117)
- Becn1, Sqstm1 (PMID 24889822)
- Casp8, Fadd (PMID 20946910)
- Ddit3, Hspa5 (PMID 22934841)
- Fos, Jun (PMID 10972672)
- Keap1, Ucp2 (PMID 30104959)
- Nfe2l2, Nqo1 (PMID 22606287)
- Ptgs2, Tnf (PMID 22081883)
- Ager (PMID 19885844)
- Arpc2 (PMID 24152438)
- Bach1 (PMID 30660577)
- Bak1 (PMID 14505808)
- Capn2 (PMID 17570061)
- Casp12 (PMID 26286524)
- Ern1 (PMID 23885834)
- Faslg (PMID 15799720)
- Fkbp1a (PMID 15780950)
- Gpt (PMID 29463041)
- Gsk3b (PMID 36518482)
- H2ax (PMID 17875725)
- Hhip (PMID 31568847)
- Hif1a (PMID 39109685)
- Hmox1 (PMID 20020468)
- Il1b (PMID 27430346)
- Il4 (PMID 11222498)
- Il6 (PMID 12884291)
- Mff (PMID 23867156)
- Nos2 (PMID 23691207)
- Olr1 (PMID 16055083)
- Oma1 (PMID 34971761)
- Optn (PMID 28776281)
- Pdgfrb (PMID 23022513)
- Plk2 (PMID 34047419)
- Prkn (PMID 25787151)
- S1pr1 (PMID 29609002)
- Sesn2 (PMID 32275923)
- Sirt1 (PMID 17581637)
- Snai1 (PMID 30453174)
- Timp1 (PMID 20881940)
- Ubc (PMID 31969611)

Hydrogen Peroxide results in increased expression of mRNA:
- Acta2, Col1a1, Fn1, Pdgfrb (PMID 23022513)
- Bad, Bcl2l1, Bid, Mdm2 (PMID 14689451)
- Bcl2, Mir134, Tnf (PMID 34121490)
- Cyba, Cybb, Ncf1 (PMID 23270704)
- Gli1, Shh, Smo (PMID 31326407)
- Il4, Il5, Il6 (PMID 12884291)
- Apoe, Gpx1 (PMID 19720132)
- Bax, Tp53 (PMID 12414117)
- Casp3, Ptgs2 (PMID 27430346)
- Cat, Sod2 (PMID 11325355)
- Cyp1a1, Hmgcs1 (PMID 16962226)
- Fos, Jun (PMID 10469363)
- Gsk3b, Keap1 (PMID 25975093)
- Gsta1, Nqo1 (PMID 11008122)
- Abcb1b (PMID 15177642)
- Adora1 (PMID 35901927)
- Akt1 (PMID 36518482)
- Crem (PMID 25381014)
- Dio3 (PMID 18420745)
- Egr1 (PMID 10625299)
- Fkbp1a (PMID 15780950)
- Hhip (PMID 31568847)
- Hmox1 (PMID 19386027)
- Olr1 (PMID 16055083)
- Plk2 (PMID 34047419)
- Prdx6 (PMID 12851211)
- Prkn (PMID 25787151)
- S1pr1 (PMID 29609002)
- Serpine1 (PMID 12409145)
- Sesn2 (PMID 32275923)
- Snca (PMID 23353026)
- Tgfb1 (PMID 16284289)

Hydrogen Peroxide results in decreased expression of mRNA:
- Cox5a, Cpt2, Crebbp, Cs, Ffar1, Mafa, Mdh2, Pc, Pdk1, Ppara, Ppargc1a, Sirt1, Sirt4, Slc25a1, Slc25a11, Slc25a22, Slc25a27, Slc25a5, Tfam (PMID 24349266)
- mt-Atp6, mt-Co1, mt-Cytb, mt-Nd2, mt-Nd5, Sirt3 (PMID 30104959)
- Cat, Pdx1, Slc2a1 (PMID 35196519)
- Hmox1, Nfe2l2, Nqo1 (PMID 25975093)
- Bcl2l1, Gata5 (PMID 25726415)
- Mmgt2, Nipa1 (PMID 27157538)
- Atp2a2 (PMID 10625299)
- Bcl2 (PMID 25451577)
- Ckm (PMID 9689591)
- Fgf1 (PMID 31332898)
- Gclc (PMID 36305173)
- Gja1 (PMID 27154496)
- Gpx1 (PMID 29992723)
- Gucy1a1 (PMID 17339839)
- Mir328 (PMID 28544404)
- Mir761 (PMID 23867156)
- Pla2g4a (PMID 15683734)
- Sirt6 (PMID 30660577)
- Sod1 (PMID 12868070)
- Sod2 (PMID 23159718)

Hydrogen Peroxide results in increased phosphorylation of protein:
- Mapk1, Mapk3 (PMID 11880281)
- Mapk14, Mapk8 (PMID 16284289)
- Akt1 (PMID 12472888)
- Axl (PMID 15123721)
- Crk (PMID 16187300)
- Egfr (PMID 19885844)
- Eif2s1 (PMID 16324875)
- Fos (PMID 15136564)
- Foxo1 (PMID 26354380)
- Foxo3 (PMID 19168439)
- Gja1 (PMID 19720069)
- Gsk3b (PMID 34047419)
- Jun (PMID 9890986)
- Mapk9 (PMID 16362428)
- Nfkbia (PMID 25451577)
- Pbk (PMID 25065601)
- Ptk2b (PMID 15705590)
- Stat1 (PMID 17607690)

Hydrogen Peroxide results in increased activity of protein:
- Mapk1, Mapk3, Mapk10, Mapk14, Mapk8, Mapk9 (PMID 15574683)
- Jun, Rela (PMID 16284289)
- Ptgs1, Ptgs2 (PMID 15604817)
- Casp12 (PMID 25065601)
- Casp3 (PMID 12472888)
- Casp7 (PMID 16249675)
- Casp8 (PMID 15799720)
- Casp9 (PMID 14505808)
- Cat (PMID 12775721)
- Dio3 (PMID 18420745)
- Gpt (PMID 29992723)
- Map3k5 (PMID 15629441)
- Nfe2l2 (PMID 22606287)

Hydrogen Peroxide affects the localization of protein:
- Foxo1, Foxo3 (PMID 21159781)
- Aifm1 (PMID 19146853)
- Alox5 (PMID 18951527)
- Apex1 (PMID 12884291)
- Apoe (PMID 19720132)
- Bax (PMID 30104959)
- Hmgb1 (PMID 22246807)
- Nfatc3 (PMID 15799720)
- Nfe2l2 (PMID 24437944)
- Rela (PMID 22081883)

Hydrogen Peroxide results in decreased activity of protein:
- Idh2, Sod2 (PMID 30104959)
- Aco2 (PMID 26141520)
- Alox5 (PMID 12388339)
- Cat (PMID 19222219)
- Ces1e (PMID 37353134)
- Gpx1 (PMID 28849685)
- Gsr (PMID 15884857)
- Mmp2 (PMID 16934674)
- Ogdh (PMID 12680778)

Hydrogen Peroxide affects the expression of protein:
- Gclc, Hmox1, Nqo1 (PMID 24437944)
- Bax, Bcl2 (PMID 17204550)
- Prdx1, Vim (PMID 23178681)
- Nfe2l2 (PMID 34047419)

Hydrogen Peroxide results in increased expression of protein modified form:
- Casp12, Parp1 (PMID 22081883)
- Jun, Mapk3 (PMID 19038359)
- Agt (PMID 15867141)
- Casp3 (PMID 24889822)
- Prdx2 (PMID 16178011)

Hydrogen Peroxide results in decreased phosphorylation of protein:
- Mapk1, Mapk3 (PMID 25065601)
- Ptk2, Src (PMID 23178681)
- Akt1 (PMID 16249675)
- Gsk3b (PMID 23352507)
- Mtor (PMID 32954801)

Hydrogen Peroxide results in increased secretion of protein:
- Aifm2, Diablo (PMID 14987999)
- Il6 (PMID 31332898)
- Tnf (PMID 23691207)

Hydrogen Peroxide affects the expression of mRNA:
- Bax, Bcl2 (PMID 17204550)
- Scd (PMID 22413010)
- Th (PMID 9458725)

Hydrogen Peroxide results in increased cleavage of protein:
- Arhgdib (PMID 16647178)
- Casp3 (PMID 22081883)
- Parp1 (PMID 14505808)

Hydrogen Peroxide results in increased degradation of protein:
- Dffa (PMID 14505808)
- Nfkbia (PMID 16284289)
- Parp1 (PMID 16157298)

Hydrogen Peroxide results in increased oxidation of protein:
- Ppif, Prdx3, Txn2 (PMID 26975474)

Hydrogen Peroxide results in increased acetylation of protein:
- Foxo1 (PMID 24889822)
- Sod2 (PMID 30104959)

Hydrogen Peroxide results in increased expression of:
- Hmox1 (PMID 16464909)
- Tnf (PMID 15035594)

Hydrogen Peroxide affects the phosphorylation of protein:
- Akt1 (PMID 19222219)

Hydrogen Peroxide results in increased expression of modified form:
- Casp3 (PMID 22081883)

Hydrogen Peroxide results in decreased hydroxylation of protein:
- Hif1a (PMID 20881940)

Hydrogen Peroxide results in increased activity of promoter:
- Il4 (PMID 11222498)

Hydrogen Peroxide results in increased lipidation of protein:
- Map1lc3b (PMID 36639873)

Hydrogen Peroxide affects the localization of protein modified form:
- Mapk3 (PMID 19116364)

Hydrogen Peroxide results in decreased expression of protein modified form:
- Nfe2l2 (PMID 36305173)

Hydrogen Peroxide affects the degradation of protein:
- Nfkbia (PMID 10712386)

Hydrogen Peroxide results in increased glutathionylation of protein:
- Ptpn1 (PMID 16781456)

Hydrogen Peroxide results in decreased secretion of protein:
- S100b (PMID 18835240)

Hydrogen Peroxide results in increased phosphorylation of protein alternative form:
- Shc1 (PMID 19168439)

Hydrogen Peroxide deficiency results in decreased expression of protein:
- Star (PMID 23270704)

Interactions in context:
- Hyaluronic Acid analog inhibits the reaction [Hydrogen Peroxide results in decreased expression of ABRA protein] (PMID 23178681)
- Hyaluronic Acid analog inhibits the reaction [Hydrogen Peroxide results in decreased expression of ACAT2 protein] (PMID 23178681)
- ACO2 protein affects the reaction [Paraquat results in increased abundance of Hydrogen Peroxide] (PMID 21517855)
- [SOD2 protein results in increased abundance of Hydrogen Peroxide] which results in decreased activity of ACO2 protein (PMID 16162655)
- [[[Superoxides results in decreased activity of ACO2 protein] which results in increased abundance of Iron] which co-treated with Hydrogen Peroxide] results in increased chemical synthesis of Hydroxyl Radical (PMID 16162655)
- Progesterone promotes the reaction [Hydrogen Peroxide results in increased expression of ACTA2 protein] (PMID 16284289)
- tetramethylpyrazine inhibits the reaction [Hydrogen Peroxide results in increased expression of ACTA2 mRNA] (PMID 23022513)
- Hyaluronic Acid analog affects the reaction [Hydrogen Peroxide results in decreased expression of ACTB protein] (PMID 23178681)
- Hyaluronic Acid analog inhibits the reaction [Hydrogen Peroxide results in decreased expression of ACTC1 protein] (PMID 23178681)
- Hyaluronic Acid analog inhibits the reaction [Hydrogen Peroxide results in decreased expression of ACTG2 protein] (PMID 23178681)
- Hyaluronic Acid analog inhibits the reaction [Hydrogen Peroxide results in decreased expression of ACTR3 protein] (PMID 23178681)
- AGT protein modified form results in increased abundance of Hydrogen Peroxide (PMID 20881940)
- AGT protein modified form results in increased chemical synthesis of Hydrogen Peroxide (PMID 29609002)
- AGT protein results in increased abundance of Hydrogen Peroxide (PMID 10712386)
- Hydrogen Peroxide promotes the reaction [Glucose results in increased expression of AGT mRNA] (PMID 12130563)
- Hydrogen Peroxide promotes the reaction [Glucose results in increased expression of AGT protein] (PMID 12130563)
- isorhapontigenin inhibits the reaction [AGT protein results in increased abundance of Hydrogen Peroxide] (PMID 15607907)
- Butylated Hydroxytoluene inhibits the reaction [Hydrogen Peroxide results in increased secretion of AIFM2 protein] (PMID 14987999)
- 1-Butanol inhibits the reaction [Hydrogen Peroxide results in increased phosphorylation of and results in increased activity of AKT1 protein] (PMID 15705590)
- 2-(4-morpholinyl)-8-phenyl-4H-1-benzopyran-4-one inhibits the reaction [[5-aminoisoquinolinone co-treated with Hydrogen Peroxide] results in increased phosphorylation of AKT1 protein] (PMID 23352507)
- 3-methylquercetin affects the reaction [Hydrogen Peroxide results in increased phosphorylation of AKT1 protein] (PMID 19222219)
- [5-aminoisoquinolinone co-treated with Hydrogen Peroxide] results in increased phosphorylation of AKT1 protein (PMID 23352507)
- bellidifolin inhibits the reaction [Hydrogen Peroxide results in increased expression of AKT1 mRNA] (PMID 36518482)
- bellidifolin inhibits the reaction [Hydrogen Peroxide results in increased expression of and results in increased phosphorylation of AKT1 protein] (PMID 36518482)
- Cycloheximide inhibits the reaction [[Hydrogen Peroxide co-treated with sodium arsenite] results in increased phosphorylation of AKT1 protein] (PMID 12472888)
- hesperetin affects the reaction [Hydrogen Peroxide results in increased phosphorylation of AKT1 protein] (PMID 19222219)
- Hyaluronic Acid analog inhibits the reaction [Hydrogen Peroxide results in decreased phosphorylation of AKT1 protein] (PMID 23178681)
- [Hydrogen Peroxide co-treated with RLN2 protein] results in increased phosphorylation of AKT1 protein (PMID 17204550)
- [Hydrogen Peroxide co-treated with sodium arsenite] results in increased phosphorylation of AKT1 protein (PMID 12472888)
- [Hydrogen Peroxide co-treated with Tretinoin] results in increased phosphorylation of AKT1 protein (PMID 25203460)
- Hydrogen Peroxide results in increased expression of and results in increased phosphorylation of AKT1 protein (PMID 36518482)
- Hydrogen Peroxide results in increased phosphorylation of and results in increased activity of AKT1 protein (PMID 15705590)
- isosakuranetin affects the reaction [Hydrogen Peroxide results in increased phosphorylation of AKT1 protein] (PMID 19222219)
- [Luteolin co-treated with Hydrogen Peroxide] results in increased expression of AKT1 protein (PMID 27525270)
- morroniside inhibits the reaction [Hydrogen Peroxide results in decreased phosphorylation of AKT1 protein] (PMID 32954801)
- Pertussis Toxin inhibits the reaction [[Hydrogen Peroxide co-treated with RLN2 protein] results in increased phosphorylation of AKT1 protein] (PMID 17204550)
- PLD2 protein affects the reaction [Hydrogen Peroxide results in increased activity of and results in increased phosphorylation of AKT1 protein] (PMID 15705590)
- PTK2B protein affects the reaction [Hydrogen Peroxide results in increased activity of and results in increased phosphorylation of AKT1 protein] (PMID 15705590)
- Quercetin inhibits the reaction [[Hydrogen Peroxide co-treated with Tretinoin] results in increased phosphorylation of AKT1 protein] (PMID 25203460)
- Quercetin inhibits the reaction [Hydrogen Peroxide results in decreased phosphorylation of AKT1 protein] (PMID 17045724)
- Acetylcysteine inhibits the reaction [ALB protein modified form results in increased abundance of Hydrogen Peroxide] (PMID 27997345)
- ALB protein modified form results in increased abundance of Hydrogen Peroxide (PMID 27997345)
- argan oil inhibits the reaction [Hydrogen Peroxide results in decreased expression of ALB protein] (PMID 29463041)
- [Clove Oil co-treated with argan oil] inhibits the reaction [Hydrogen Peroxide results in decreased expression of ALB protein] (PMID 29463041)
- MFN2 protein mutant form inhibits the reaction [ALB protein modified form results in increased abundance of Hydrogen Peroxide] (PMID 27997345)
- baicalin inhibits the reaction [Hydrogen Peroxide affects the localization of and results in increased activity of ALOX5 protein] (PMID 20139896)
- caffeic acid inhibits the reaction [Hydrogen Peroxide affects the localization of ALOX5 protein] (PMID 18951527)
- Edaravone inhibits the reaction [Hydrogen Peroxide affects the localization of ALOX5 protein] (PMID 18951527)
- Hydrogen Peroxide affects the localization of and results in increased activity of ALOX5 protein (PMID 20139896)
- SB 203580 inhibits the reaction [Hydrogen Peroxide affects the localization of ALOX5 protein] (PMID 18951527)
- Hyaluronic Acid analog inhibits the reaction [Hydrogen Peroxide results in decreased expression of ANXA1 protein] (PMID 23178681)
- Hyaluronic Acid analog inhibits the reaction [Hydrogen Peroxide results in decreased expression of ANXA2 protein] (PMID 23178681)
- Hyaluronic Acid analog inhibits the reaction [Hydrogen Peroxide results in decreased expression of ANXA4 protein] (PMID 23178681)
- Hyaluronic Acid analog inhibits the reaction [Hydrogen Peroxide results in decreased expression of ANXA5 protein] (PMID 23178681)
- APEX1 protein promotes the reaction [Hydrogen Peroxide results in increased expression of IL4 mRNA] (PMID 12884291)
- APEX1 protein promotes the reaction [Hydrogen Peroxide results in increased expression of IL6 mRNA] (PMID 12884291)
- [Hyaluronic Acid analog co-treated with Hydrogen Peroxide] results in increased expression of ARHGAP29 protein (PMID 23178681)
- Quercetin inhibits the reaction [Hydrogen Peroxide results in increased cleavage of ARHGDIB protein] (PMID 16647178)
- NOX1 protein affects the reaction [Hydrogen Peroxide results in increased expression of ARPC2 protein] (PMID 24152438)
- SB 203580 inhibits the reaction [Hydrogen Peroxide results in increased expression of ARPC2 protein] (PMID 24152438)
- Hyaluronic Acid analog inhibits the reaction [Hydrogen Peroxide results in decreased expression of ATIC protein] (PMID 23178681)
- Acetylcysteine inhibits the reaction [Hydrogen Peroxide results in decreased expression of ATP2A2 protein] (PMID 17005195)
- BM 910228 inhibits the reaction [Hydrogen Peroxide results in decreased expression of ATP2A2 mRNA] (PMID 15670758)
- BM 910228 inhibits the reaction [Hydrogen Peroxide results in decreased expression of ATP2A2 protein] (PMID 15670758)
- Carvedilol inhibits the reaction [Hydrogen Peroxide results in decreased expression of ATP2A2 mRNA] (PMID 15670758)
- Carvedilol inhibits the reaction [Hydrogen Peroxide results in decreased expression of ATP2A2 protein] (PMID 15670758)
- NRG1 protein alternative form inhibits the reaction [Hydrogen Peroxide results in decreased expression of ATP2A2 protein] (PMID 17005195)
- Hyaluronic Acid analog inhibits the reaction [Hydrogen Peroxide results in decreased expression of ATP5F1A protein] (PMID 23178681)
- Acetylcysteine inhibits the reaction [Hydrogen Peroxide results in decreased expression of ATP6 mRNA] (PMID 30104959)
- trilobatin inhibits the reaction [Hydrogen Peroxide results in decreased expression of ATP6 mRNA] (PMID 30104959)
- GAS6 protein promotes the reaction [Hydrogen Peroxide results in increased phosphorylation of AXL protein] (PMID 15123721)
- Warfarin inhibits the reaction [Hydrogen Peroxide results in increased phosphorylation of AXL protein] (PMID 15123721)
- BACH1 protein inhibits the reaction [SIRT6 protein inhibits the reaction [Hydrogen Peroxide results in increased activity of CASP3 protein]] (PMID 30660577)
- SIRT6 protein inhibits the reaction [Hydrogen Peroxide results in increased expression of BACH1 protein] (PMID 30660577)
- hongjingtian inhibits the reaction [Hydrogen Peroxide results in increased expression of BAK1 protein] (PMID 39109685)
- Quercetin inhibits the reaction [Hydrogen Peroxide results in increased expression of BAK1 protein] (PMID 14505808)
- rhodioloside inhibits the reaction [Hydrogen Peroxide results in increased expression of BAK1 protein] (PMID 39109685)
- 1-butyl-8-(3-noradamantyl)-3-(3-hydroxypropyl)xanthine inhibits the reaction [N(6)-cyclopentyladenosine inhibits the reaction [Hydrogen Peroxide results in increased expression of BAX protein]] (PMID 35901927)
- 3,5-dicaffeoylquinic acid methyl ester inhibits the reaction [Hydrogen Peroxide results in increased expression of BAX mRNA] (PMID 25451577)
- 5-aminoisoquinolinone inhibits the reaction [Hydrogen Peroxide results in increased expression of BAX protein] (PMID 23352507)
- Acetylcysteine inhibits the reaction [Hydrogen Peroxide affects the localization of BAX protein] (PMID 30104959)
- calycopterin results in decreased susceptibility to [Hydrogen Peroxide results in increased expression of BAX protein] (PMID 22081883)
- gallein inhibits the reaction [N(6)-cyclopentyladenosine inhibits the reaction [Hydrogen Peroxide results in increased expression of BAX protein]] (PMID 35901927)
- hongjingtian inhibits the reaction [Hydrogen Peroxide results in increased expression of BAX protein] (PMID 39109685)
- Hydrogen Peroxide results in increased expression of and affects the localization of BAX protein (PMID 25726415)
- hyperoside inhibits the reaction [Hydrogen Peroxide results in increased expression of BAX protein] (PMID 31326407)
- Indomethacin inhibits the reaction [Hydrogen Peroxide affects the expression of BAX mRNA] (PMID 17570061)
- Indomethacin inhibits the reaction [Hydrogen Peroxide affects the expression of BAX protein] (PMID 17570061)
- Luteolin inhibits the reaction [Hydrogen Peroxide results in increased expression of BAX protein] (PMID 27525270)
- Melatonin inhibits the reaction [Hydrogen Peroxide results in increased expression of BAX protein] (PMID 15683462, 20041988)
- Methylprednisolone inhibits the reaction [Hydrogen Peroxide affects the expression of BAX mRNA] (PMID 17570061)
- Methylprednisolone inhibits the reaction [Hydrogen Peroxide affects the expression of BAX protein] (PMID 17570061)
- N(6)-cyclopentyladenosine inhibits the reaction [Hydrogen Peroxide results in increased expression of BAX protein] (PMID 35901927)
- Nitric Oxide inhibits the reaction [Hydrogen Peroxide results in increased expression of and affects the localization of BAX protein] (PMID 25726415)
- Quercetin inhibits the reaction [Hydrogen Peroxide results in increased expression of BAX protein] (PMID 27525270)
- RLN2 protein affects the reaction [Hydrogen Peroxide affects the expression of BAX mRNA] (PMID 17204550)
- RLN2 protein affects the reaction [Hydrogen Peroxide affects the expression of BAX protein] (PMID 17204550)
- Tacrine inhibits the reaction [Hydrogen Peroxide results in increased expression of BAX mRNA] (PMID 12414117)
- Tacrine inhibits the reaction [Hydrogen Peroxide results in increased expression of BAX protein] (PMID 12414117)
- trilobatin inhibits the reaction [Hydrogen Peroxide affects the localization of BAX protein] (PMID 30104959)
- 2-(4-((dimethylamino)methyl)benzylidene)-5,6-dimethoxy-2,3-dihydroinden-1-one inhibits the reaction [Hydrogen Peroxide results in decreased expression of BCL2 protein] (PMID 19345205)
- 2-(4-morpholinyl)-8-phenyl-4H-1-benzopyran-4-one inhibits the reaction [5-aminoisoquinolinone inhibits the reaction [Hydrogen Peroxide results in decreased expression of BCL2 protein]] (PMID 23352507)
- 3,5-dicaffeoylquinic acid methyl ester inhibits the reaction [Hydrogen Peroxide results in decreased expression of BCL2 mRNA] (PMID 25451577)
- 5-aminoisoquinolinone inhibits the reaction [Hydrogen Peroxide results in decreased expression of BCL2 protein] (PMID 23352507)
- Acetylcysteine inhibits the reaction [Hydrogen Peroxide results in decreased expression of BCL2 protein] (PMID 30104959)
- calycopterin results in decreased susceptibility to [Hydrogen Peroxide results in decreased expression of BCL2 protein] (PMID 22081883)
- Cannabidiol inhibits the reaction [Hydrogen Peroxide results in decreased expression of BCL2 protein] (PMID 27430346)
- Dexmedetomidine inhibits the reaction [Hydrogen Peroxide results in decreased expression of BCL2 protein] (PMID 34121490)
- Dexmedetomidine inhibits the reaction [Hydrogen Peroxide results in increased expression of BCL2 mRNA] (PMID 34121490)
- Donepezil inhibits the reaction [Hydrogen Peroxide results in decreased expression of BCL2 protein] (PMID 19345205)
- hyperoside inhibits the reaction [Hydrogen Peroxide results in decreased expression of BCL2 protein] (PMID 31326407)
- Indomethacin inhibits the reaction [Hydrogen Peroxide affects the expression of BCL2 mRNA] (PMID 17570061)
- Indomethacin inhibits the reaction [Hydrogen Peroxide affects the expression of BCL2 protein] (PMID 17570061)
- Isoflurane inhibits the reaction [Hydrogen Peroxide results in decreased expression of BCL2 protein] (PMID 16249675)
- Melatonin inhibits the reaction [Hydrogen Peroxide results in decreased expression of BCL2 protein] (PMID 20041988)
- Methylprednisolone inhibits the reaction [Hydrogen Peroxide affects the expression of BCL2 mRNA] (PMID 17570061)
- Methylprednisolone inhibits the reaction [Hydrogen Peroxide affects the expression of BCL2 protein] (PMID 17570061)
- MIR134 inhibits the reaction [Dexmedetomidine inhibits the reaction [Hydrogen Peroxide results in decreased expression of BCL2 protein]] (PMID 34121490)
- MIR134 inhibits the reaction [Dexmedetomidine inhibits the reaction [Hydrogen Peroxide results in increased expression of BCL2 mRNA]] (PMID 34121490)
- [[pirinixic acid results in increased expression of UCP2 protein] which results in increased abundance of Hydrogen Peroxide] which results in decreased expression of BCL2 protein (PMID 19361538)
- Quercetin inhibits the reaction [Hydrogen Peroxide results in decreased expression of BCL2 protein] (PMID 14505808)
- RLN2 protein affects the reaction [Hydrogen Peroxide affects the expression of BCL2 mRNA] (PMID 17204550)
- RLN2 protein affects the reaction [Hydrogen Peroxide affects the expression of BCL2 protein] (PMID 17204550)
- trilobatin inhibits the reaction [Hydrogen Peroxide results in decreased expression of BCL2 protein] (PMID 30104959)
- BCL2L1 gene mutant form results in decreased susceptibility to Hydrogen Peroxide (PMID 10970895)
- GATA5 protein promotes the reaction [Nitric Oxide inhibits the reaction [Hydrogen Peroxide results in decreased expression of BCL2L1 mRNA]] (PMID 25726415)
- Nitric Oxide inhibits the reaction [Hydrogen Peroxide results in decreased expression of BCL2L1 mRNA] (PMID 25726415)
- Quercetin inhibits the reaction [Hydrogen Peroxide results in decreased expression of BCL2L1 protein] (PMID 14505808)
- morroniside inhibits the reaction [Hydrogen Peroxide results in increased expression of BECN1 protein] (PMID 32954801)
- Hydrogen Peroxide affects the reaction [[beta-glycerophosphoric acid co-treated with Ascorbic Acid co-treated with Dexamethasone] affects the expression of BGLAP mRNA] (PMID 27028516)
- Quercetin affects the reaction [Hydrogen Peroxide affects the reaction [[beta-glycerophosphoric acid co-treated with Ascorbic Acid co-treated with Dexamethasone] affects the expression of BGLAP mRNA]] (PMID 27028516)
- Hyaluronic Acid analog inhibits the reaction [Hydrogen Peroxide results in decreased expression of CALU protein] (PMID 23178681)
- Hyaluronic Acid analog inhibits the reaction [Hydrogen Peroxide results in decreased expression of CAMK1 protein] (PMID 23178681)
- Indomethacin inhibits the reaction [Hydrogen Peroxide results in increased expression of CAPN2 protein] (PMID 17570061)
- Methylprednisolone inhibits the reaction [Hydrogen Peroxide results in increased expression of CAPN2 protein] (PMID 17570061)
- Hyaluronic Acid analog inhibits the reaction [Hydrogen Peroxide results in decreased expression of CAR3 protein] (PMID 23178681)
- calycopterin results in decreased susceptibility to [Hydrogen Peroxide results in increased expression of CASP12 protein modified form] (PMID 22081883)
- PBK protein inhibits the reaction [Hydrogen Peroxide results in increased activity of CASP12 protein] (PMID 25065601)
- Tropisetron inhibits the reaction [Hydrogen Peroxide results in increased expression of CASP12 protein] (PMID 26286524)
- 1,2-bis(2-aminophenoxy)ethane N,N,N',N'-tetraacetic acid acetoxymethyl ester inhibits the reaction [Hydrogen Peroxide results in increased activity of CASP3 protein] (PMID 15799720)
- 2-(2-amino-3-methoxyphenyl)-4H-1-benzopyran-4-one inhibits the reaction [Quercetin inhibits the reaction [Hydrogen Peroxide results in increased activity of CASP3 protein]] (PMID 17045724)
- 2-(4-((dimethylamino)methyl)benzylidene)-5,6-dimethoxy-2,3-dihydroinden-1-one inhibits the reaction [Hydrogen Peroxide results in decreased expression of CASP3 protein] (PMID 19345205)
- 2-(4-((dimethylamino)methyl)benzylidene)-5,6-dimethoxy-2,3-dihydroinden-1-one inhibits the reaction [Hydrogen Peroxide results in increased activity of CASP3 protein] (PMID 19345205)
- 2-(4-morpholinyl)-8-phenyl-4H-1-benzopyran-4-one inhibits the reaction [5-aminoisoquinolinone inhibits the reaction [Hydrogen Peroxide results in increased cleavage of CASP3 protein]] (PMID 23352507)
